Relations of Homo sapiens HNRNPA1P63 in Comparative Toxicogenomics Database, through Pathway Commons

HNRNPA1P63 is affected by chloropicrin [PMID 26352163, 28476498].